Candidate Homo sapiens genes, from OCR of the figure and alias matching: CASP3, CASP6, CASP2, CASP7, CASP5, TNFRSF1A, TNF, NFKB1, CASP8, CASP4, CASP10, CASP1, CASP14, CASP12, CASP9

Caption: The TNF-α signaling is mediated via TNF-R p55 and TNF-R p75. TNF-R p55 seems to lead to TNF-α-induced apoptosis, whereas TNF-R p75 appears to involve in cell survival.
Paper: Role of inflammation and its mediators in acute ischemic stroke. Rong Jin, et al. J Cardiovasc Transl Res. ;6(5):10.1007/s12265-013-9508-6. PMC3829610, Figure 2
Pathway figure: Role of inflammation and its mediators in acute ischemic stroke
